OptFlux repository model iYali4: Cysteine and methionine metabolism
Organism: Yarrowia lipolytica CLIB122
21 reactions and 20 genes.

1. homoserine O-trans-acetylase, EC 2.3.1.31
   acetyl-CoA_C23H38N7O17P3S + L-homoserine_C4H9NO3 -> coenzyme A_C21H36N7O16P3S + O-acetyl-L-homoserine_C6H11NO4  (cytoplasm)
   Genes: YALI0E00836g

2. cystathionine gamma-synthase, EC 2.5.1.48
   L-cysteine_C3H7NO2S + O-acetyl-L-homoserine_C6H11NO4 -> H+_p+1 + acetate_C2H4O2 + L-cystathionine_C7H14N2O4S  (cytoplasm)
   Genes: YALI0D17402g

3. adenosylmethionine decarboxylase, EC 4.1.1.50
   H+_p+1 + S-adenosyl-L-methionine_C15H22N6O5S -> carbon dioxide_CO2 + S-adenosylmethioninamine_C14H23N6O3S  (cytoplasm)
   Genes: YALI0E20361g

4. spermidine synthase, EC 2.5.1.16
   S-adenosylmethioninamine_C14H23N6O3S + putrescine_C4H12N2 -> H+_p+1 + 5'-S-methyl-5'-thioadenosine_C11H15N5O3S + spermidine_C7H19N3  (cytoplasm)
   Genes: YALI0E04763g or YALI0E33143g

5. O-succinylhomoserine lyase (L-cysteine), EC 2.5.1.48
   L-cysteine_C3H7NO2S + O-succinyl-L-homoserine_C8H13NO6 <-> H+_p+1 + L-cystathionine_C7H14N2O4S + succinate_C4H6O4  (cytoplasm)
   Genes: YALI0D00605g or YALI0F05874g

6. cystathionine b-lyase, EC 4.4.1.8
   H2O_H2O + L-cystathionine_C7H14N2O4S -> pyruvate_C3H4O3 + ammonium_H3N + L-homocysteine_C4H9NO2S  (cytoplasm)
   Genes: YALI0D00605g

7. 5-methyltetrahydropteroyltriglutamate-homocysteine S-methyltransferase, EC 2.1.1.14
   5-methyltetrahydropteroyltri-L-glutamic acid_C30H35N9O12 + L-homocysteine_C4H9NO2S -> L-methionine_C5H11NO2S + tetrahydropteroyltri-L-glutamic acid_C29H33N9O12  (cytoplasm)
   Genes: YALI0E12683g

8. methionine adenosyltransferase, EC 2.5.1.6
   H2O_H2O + L-methionine_C5H11NO2S + ATP_C10H16N5O13P3 -> phosphate_H3O4P + diphosphate_H4O7P2 + S-adenosyl-L-methionine_C15H22N6O5S  (cytoplasm)
   Genes: YALI0B14509g

9. homocysteine S-methyltransferase, EC 2.1.1.10
   L-homocysteine_C4H9NO2S + S-adenosyl-L-methionine_C15H22N6O5S -> H+_p+1 + L-methionine_C5H11NO2S + S-adenosyl-L-homocysteine_C14H20N6O5S  (cytoplasm)
   Genes: YALI0F25641g

10. adenosylhomocysteinase, EC 3.3.1.1
   H2O_H2O + S-adenosyl-L-homocysteine_C14H20N6O5S -> L-homocysteine_C4H9NO2S + adenosine_C10H13N5O4  (cytoplasm)
   Genes: YALI0F11759g

11. 5'-methylthioadenosine phosphorylase, EC 2.4.2.28
   phosphate_H3O4P + 5'-S-methyl-5'-thioadenosine_C11H15N5O3S -> adenine_C5H5N5 + S-methyl-5-thio-alpha-D-ribose 1-phosphate_C6H11O7PS  (cytoplasm)
   Genes: YALI0B13420g

12. 5-methylthioribose-1-phosphate isomerase, EC 5.3.1.23
   S-methyl-5-thio-alpha-D-ribose 1-phosphate_C6H11O7PS <-> S-methyl-5-thio-D-ribulose 1-phosphate  (cytoplasm)
   Genes: YALI0A16698g

13. 5-methylthio-5-deoxy-D-ribulose 1-phosphate dehydratase, EC 4.2.1.109
   S-methyl-5-thio-D-ribulose 1-phosphate -> 5-(methylsulfanyl)-2,3-dioxopentyl phosphate_C6H9O6PS + H2O_H2O  (cytoplasm)
   Genes: YALI0C20427g

14. 2,3-diketo-5-methylthio-1-phosphopentane degradation reaction, EC 1.13.11.54
   5-(methylsulfanyl)-2,3-dioxopentyl phosphate_C6H9O6PS + 3 H2O_H2O -> 6 H+_p+1 + 4-methylthio-2-oxobutanoate_C5H7O3S + formate_CH2O2 + phosphate_H3O4P  (cytoplasm)
   Genes: YALI0A14498g and YALI0D16797g

15. 2-keto-4-methylthiobutyrate transamination, EC 2.6.1.57
   4-methylthio-2-oxobutanoate_C5H7O3S + L-glutamate_C5H9NO4 -> 2-oxoglutarate_C5H6O5 + L-methionine_C5H11NO2S  (cytoplasm)

16. O-succinylhomoserine lyase (elimination), EC 2.5.1.48
   O-succinyl-L-homoserine_C8H13NO6 <-> ammonium_H3N + 2-oxobutanoate_C4H6O3 + succinate_C4H6O4  (cytoplasm)
   Genes: YALI0C22088g or YALI0D17402g Closed in the default model.

17. O-acetylhomoserine (thiol)-lyase, EC 2.5.1.49
   O-acetyl-L-homoserine_C6H11NO4 + methanethiol_CH4S -> H+_p+1 + L-methionine_C5H11NO2S + acetate_C2H4O2  (cytoplasm)
   Genes: YALI0D25168g

18. O-acetylhomoserine (thiol)-lyase, EC 2.5.1.49
   O-acetyl-L-homoserine_C6H11NO4 + hydrogen sulfide_HS -> H+_p+1 + L-homocysteine_C4H9NO2S + acetate_C2H4O2  (cytoplasm)
   Genes: YALI0D25168g

19. serine O-acetyltransferase, EC 2.3.1.30
   acetyl-CoA_C23H38N7O17P3S + L-serine_C3H7NO3 -> coenzyme A_C21H36N7O16P3S + O-acetyl-L-serine_C5H9NO4  (cytoplasm)

20. cysteine synthase, EC 2.5.1.47
   hydrogen sulfide_HS + O-acetyl-L-serine_C5H9NO4 -> H+_p+1 + acetate_C2H4O2 + L-cysteine_C3H7NO2S  (cytoplasm)
   Genes: YALI0D25168g

21. L-Serine hydro-lyase, EC 4.3.1.17
   L-serine_C3H7NO3 -> H2O_H2O + dehydroalanine  (cytoplasm)
   Genes: YALI0E10307g or YALI0B16214g